Possible Homo sapiens genes, matched automatically to the figure's text: MAPK13, MAPK11, SNAI1, MAPK12, MAPK14, NFKB1

Caption: In malignant HaCaT cells exposed to CaA, p38 decreases the DNA-binding activity of NF-κB to the snail promotor, which results in the transcriptional down-regulation of snail. Such molecular process causes the inhibition of CSCs-like properties and migratory capacity of malignant HaCaT cells.
Paper: P38/NF-κB/Snail Pathway Is Involved in Caffeic Acid-Induced Inhibition of Cancer Stem Cells-Like Properties and Migratory Capacity in Malignant Human Keratinocyte. Ye Yang, et al. PLoS One. 2013;8(3):e58915. PMC3596354, F8
Pathway figure: P38/NFKB/Snail Pathway Is Involved in Caffeic Acid-Induced Inhibition of Cancer Stem Cells-Like Properties and Migratory Capacity in Malignant Human Keratinocyte
